# Ribostamycin (INN)
KEGG drug D08478

## Properties
Formula: C17H34N4O10
Exact mass: 454.2275
Mol weight: 454.47
Source: Streptomyces ribosidificus

## Efficacy
Antibacterial, Protein biosynthesis inhibitor

## Targets
30S ribosomal subunit

## Pathways of the targets
Ribosome (ko03010)

## Interactions
Biosynthesis
map00524  Neomycin, kanamycin and gentamicin biosynthesis

## Class
Antibacterial
DG01447  Aminoglycoside antibiotic

## Classification
Anatomical Therapeutic Chemical (ATC) classification > J ANTIINFECTIVES FOR SYSTEMIC USE > J01 ANTIBACTERIALS FOR SYSTEMIC USE > J01G AMINOGLYCOSIDE ANTIBACTERIALS > J01GB Other aminoglycosides > J01GB10 Ribostamycin
Drug groups > Antibacterial > DG01447  Aminoglycoside antibiotic > DG00612  Ribostamycin
Antimicrobials > Antibacterials > Protein biosynthesis inhibitor > Aminoglycoside

## Comment
Same as: C01759
ATC code: J01GB10
Chemical structure group: DG00612

## Cross-references
CAS: 25546-65-0
PubChem: 96025164
ChEBI: 45257
PDB-CCD: RIO[PDBj]
LigandBox: D08478
J-GLOBAL: J20.066B
